alpha-cyano-(3,4-dihydroxy)-N-benzylcinnamide
Rattus norvegicus, Comparative Toxicogenomics Database, MeSH C095512

Alpha-cyano-(3,4-dihydroxy)-N-benzylcinnamide results in decreased activity of protein:
- Jak2 (PMID 15932931)
- Stat3 (PMID 16048438)

Alpha-cyano-(3,4-dihydroxy)-N-benzylcinnamide results in decreased expression of mRNA:
- Bcl2 (PMID 16048438)

Interactions in context:
- alpha-cyano-(3,4-dihydroxy)-N-benzylcinnamide inhibits the reaction [Aldosterone results in increased expression of ACE mRNA] (PMID 15932931)
- alpha-cyano-(3,4-dihydroxy)-N-benzylcinnamide inhibits the reaction [CTF1 results in increased expression of AGT mRNA] (PMID 18400235, 19100119)
- alpha-cyano-(3,4-dihydroxy)-N-benzylcinnamide inhibits the reaction [[Monocrotaline co-treated with TGFB1] results in increased expression of COL1A1 protein] (PMID 27870162)
- alpha-cyano-(3,4-dihydroxy)-N-benzylcinnamide inhibits the reaction [CTF1 results in increased expression of FOS mRNA] (PMID 19100119)
- alpha-cyano-(3,4-dihydroxy)-N-benzylcinnamide inhibits the reaction [CTF1 results in increased expression of JAK1 protein] (PMID 16534557)
- alpha-cyano-(3,4-dihydroxy)-N-benzylcinnamide inhibits the reaction [CTF1 results in increased expression of JAK2 protein] (PMID 16534557)
- alpha-cyano-(3,4-dihydroxy)-N-benzylcinnamide inhibits the reaction [CTF1 results in increased expression of JAK2 protein modified form] (PMID 19100119)
- alpha-cyano-(3,4-dihydroxy)-N-benzylcinnamide inhibits the reaction [CTF1 results in increased expression of NPPA mRNA] (PMID 16534557)
- alpha-cyano-(3,4-dihydroxy)-N-benzylcinnamide inhibits the reaction [CTF1 results in increased expression of STAT1 protein] (PMID 16534557)
- alpha-cyano-(3,4-dihydroxy)-N-benzylcinnamide inhibits the reaction [CTF1 results in increased expression of STAT3 protein] (PMID 16534557)
- alpha-cyano-(3,4-dihydroxy)-N-benzylcinnamide inhibits the reaction [CTF1 results in increased expression of STAT3 protein modified form] (PMID 19100119)
- alpha-cyano-(3,4-dihydroxy)-N-benzylcinnamide inhibits the reaction [CTF1 results in increased phosphorylation of JAK2 protein] (PMID 18400235)
- alpha-cyano-(3,4-dihydroxy)-N-benzylcinnamide inhibits the reaction [CTF1 results in increased phosphorylation of STAT3 protein] (PMID 18400235)
- alpha-cyano-(3,4-dihydroxy)-N-benzylcinnamide inhibits the reaction [[Monocrotaline co-treated with TGFB1] results in increased expression of FN1 protein] (PMID 27870162)
- alpha-cyano-(3,4-dihydroxy)-N-benzylcinnamide promotes the reaction [FSHB protein results in increased abundance of Progesterone] (PMID 22067323)
- alpha-cyano-(3,4-dihydroxy)-N-benzylcinnamide inhibits the reaction [GH1 protein results in increased expression of IGF1 mRNA] (PMID 22067323)
- alpha-cyano-(3,4-dihydroxy)-N-benzylcinnamide inhibits the reaction [GH1 protein results in increased phosphorylation of STAT5A protein] (PMID 18388193)
- alpha-cyano-(3,4-dihydroxy)-N-benzylcinnamide inhibits the reaction [T-2 Toxin results in decreased expression of GH1 mRNA] (PMID 29079362)
- alpha-cyano-(3,4-dihydroxy)-N-benzylcinnamide inhibits the reaction [[[Clozapine binds to and results in decreased activity of HTR2A protein] which results in increased phosphorylation of JAK2 protein] which results in increased expression of RGS7 protein] (PMID 18976543)
- alpha-cyano-(3,4-dihydroxy)-N-benzylcinnamide inhibits the reaction [[[volinanserin binds to and results in decreased activity of HTR2A protein] which results in increased phosphorylation of JAK2 protein] which results in increased expression of RGS7 protein] (PMID 18976543)
- [alpha-cyano-(3,4-dihydroxy)-N-benzylcinnamide results in decreased activity of JAK2 protein] inhibits the reaction [HTR2A protein results in increased secretion of Corticosterone] (PMID 19304867)
- [alpha-cyano-(3,4-dihydroxy)-N-benzylcinnamide results in decreased activity of JAK2 protein] inhibits the reaction [HTR2A protein results in increased secretion of OXT protein] (PMID 19304867)
- [alpha-cyano-(3,4-dihydroxy)-N-benzylcinnamide results in decreased activity of JAK2 protein] inhibits the reaction [Olanzapine results in decreased activity of HTR2A protein] (PMID 19304867)
- alpha-cyano-(3,4-dihydroxy)-N-benzylcinnamide inhibits the reaction [Arsenic Trioxide results in increased expression of and results in increased secretion of IL1B protein] (PMID 27174766)
- alpha-cyano-(3,4-dihydroxy)-N-benzylcinnamide inhibits the reaction [T-2 Toxin results in increased expression of IL1B mRNA] (PMID 29079362)
- alpha-cyano-(3,4-dihydroxy)-N-benzylcinnamide inhibits the reaction [Glucose results in increased phosphorylation of JAK2 protein] (PMID 20060012)
- [alpha-cyano-(3,4-dihydroxy)-N-benzylcinnamide results in decreased activity of JAK2 protein] inhibits the reaction [Olanzapine results in increased expression of RGS7 mRNA] (PMID 19304867)
- [alpha-cyano-(3,4-dihydroxy)-N-benzylcinnamide results in decreased activity of JAK2 protein] inhibits the reaction [Olanzapine results in increased expression of RGS7 protein] (PMID 19304867)
- alpha-cyano-(3,4-dihydroxy)-N-benzylcinnamide inhibits the reaction [[Monocrotaline co-treated with TGFB1] results in increased expression of LGALS3 protein] (PMID 27870162)
- alpha-cyano-(3,4-dihydroxy)-N-benzylcinnamide inhibits the reaction [T-2 Toxin results in increased expression of MMP9 mRNA] (PMID 29079362)
- alpha-cyano-(3,4-dihydroxy)-N-benzylcinnamide inhibits the reaction [Dexamethasone results in increased expression of SLC30A2 mRNA] (PMID 20133611)
- alpha-cyano-(3,4-dihydroxy)-N-benzylcinnamide inhibits the reaction [Glucose results in increased phosphorylation of STAT1 protein] (PMID 20060012)
- alpha-cyano-(3,4-dihydroxy)-N-benzylcinnamide inhibits the reaction [Hydrogen Peroxide results in increased phosphorylation of STAT1 protein] (PMID 17607690)
- alpha-cyano-(3,4-dihydroxy)-N-benzylcinnamide inhibits the reaction [Arsenic Trioxide results in increased phosphorylation of STAT3 protein] (PMID 27174766)

Effects on cell and tissue processes:
- alpha-cyano-(3,4-dihydroxy)-N-benzylcinnamide inhibits the reaction [Arsenic Trioxide results in increased positive regulation of acute inflammatory response], in Microglia, Cell Line (PMID 27174766)
